MNXR119223: reaction in the MetaNetX namespace

Reaction: abequose = alpha-abequopyranose
Mass and charge balanced.
Compounds:
- abequose (MNXM1364219; chebi:27778), C6H12O4, charge 0, SMILES C[C@@H](O)[C@H](O)C[C@@H](O)C=O
- alpha-abequopyranose (MNXM1364220; chebi:59992), C6H12O4, charge 0, SMILES C[C@H]1O[C@H](O)[C@H](O)C[C@H]1O

The same reaction in each source database:
- MetaCyc RXN-15220: aldehydo-abequose => alpha-abequopyranose
- ModelSEED rxn47474: 3,6-dideoxy-D-xylo-hexose = Abequose
